L-tryptophan biosynthesis in Spirochaeta aurantia

Class: Amino-acid biosynthesis

Sub-pathway: L-tryptophan from chorismate
Step 1 of 5: Anthranilate synthase component 1, gene trpE, UniProt P21690, EC 4.1.3.27
  chorismate + L-glutamine = anthranilate + pyruvate + L-glutamate + H(+) [RHEA:21732]
  Cofactors: Mg(2+)
  Regulation: Feedback inhibited by tryptophan.
  Function: Part of a heterotetrameric complex that catalyzes the two-step biosynthesis of anthranilate, an intermediate in the biosynthesis of L-tryptophan. In the first step, the glutamine-binding beta subunit (TrpG) of anthranilate synthase (AS) provides the glutamine amidotransferase activity which generates ammonia as a substrate that, along with chorismate, is used in the second step, catalyzed by the large alpha subunit of AS (TrpE) to produce anthranilate. In the absence of TrpG, TrpE can synthesize anthranilate directly from chorismate and high concentrations of ammonia (By similarity).
